Disease: Histidinemia
KEGG disease H00171
Category: Inherited metabolic disorder

Histidinemia is an autosomal recessive disorder resulting from histidase deficiency. It results in increased histidine and histamine in blood, and decreased urocanic acid in blood and skin.

Genes
  HAL (histidine ammonia-lyase)

Pathways
  Histidine metabolism (hsa00340)

Networks
  Histidine metabolism (nt06037)
  Cornified envelope formation (nt06545)

Classification
  Human diseases in ICD-11 classification > 05 Endocrine, nutritional or metabolic diseases > Metabolic disorders > Inborn errors of metabolism > 5C50  Inborn errors of amino acid or other organic acid metabolism
  Pathway-based classification of diseases > Amino acid metabolism > nt06037  Histidine metabolism
  Pathway-based classification of diseases > Cellular process > nt06545  Cornified envelope formation

Cross-references
  ICD-11: 5C50.20
  MeSH: C538320
  OMIM: 235800

References
  Kawai Y et al. Molecular characterization of histidinemia: identification of four missense mutations in the histidase gene. Hum Genet 116:340-6 (2005) doi:10.1007/s00439-004-1232-5
  Virmani K and Widhalm K. Histidinemia: a biochemical variant or a disease? J Am Coll Nutr 12:115-24 (1993) PMID:8463510
  Taylor RG et al. Histidase and histidinemia. Clinical and molecular considerations. Mol Biol Med 8:101-16 (1991) PMID:1943682
